Glycerol degradation via glycerol kinase pathway in Shewanella oneidensis (strain ATCC 700550 / JCM 31522 / CIP 106686 / LMG 19005 / NCIMB 14063 / MR-1)

Class: Polyol metabolism

Sub-pathway: sn-glycerol 3-phosphate from glycerol
Step 1 of 1: Glycerol kinase, gene glpK (SO_4230), UniProt Q8E9N7, EC 2.7.1.30
  glycerol + ATP = sn-glycerol 3-phosphate + ADP + H(+) [RHEA:21644]
  Regulation: Inhibited by fructose 1,6-bisphosphate (FBP).
  Evidence for the pathway: by sequence model
